# CitR regulon

Organism: Bacillus clausii KSM-K16
Source: RegPrecise 3
Regulator type: Transcription factor
Regulation mode: repressor
Size: 2 genes in 2 operons
Method: comparative genomics reconstruction; positions are relative to the first gene's start codon

Regulated operons:
Operon citA
  Site: TGATTAAATATCTTAATCA at -98 (score 6.5)
  citA (ABC4043): Citrate synthase (si) (EC 2.3.3.1)
Operon citR
  Site: TGATTAAGATATTTAATCA at -32 (score 6.5)
  citR (ABC4042): Transcriptional regulator of citrate synthase, LysR family

Biological process: Citrate metabolism
Regulator family: LysR
Regulator locus tag: ABC4042
Regulog: CitR - Bacillales
